Pathway: dimethylallyl diphosphate biosynthesis
Organism: Bos taurus (Bovine)

Class: Isoprenoid biosynthesis

Sub-pathway: dimethylallyl diphosphate from isopentenyl diphosphate
Step 1 of 1: Isopentenyl-diphosphate Delta-isomerase 1, gene IDI1, UniProt Q1LZ95, EC 5.3.3.2
  isopentenyl diphosphate = dimethylallyl diphosphate [RHEA:23284]
  Cofactors: Mg(2+)
  Location: Peroxisome
  Function: Catalyzes the 1,3-allylic rearrangement of the homoallylic substrate isopentenyl (IPP) to its highly electrophilic allylic isomer, dimethylallyl diphosphate (DMAPP).
  Evidence for the pathway: by similarity
